# probable nuclease (PA4172)

Organism: Pseudomonas aeruginosa PAO1
Location: Cytoplasmic
General function: DNA repair
Specific function: DNA binding, endonuclease activity, nuclease activity

## Gene Ontology
Component: intracellular
Function: DNA binding; endonuclease activity; nuclease activity
Process: DNA repair